Possible Homo sapiens genes, matched automatically to the figure's text: LAP, LTA, LTB

Caption: Schematic biochemical pathway for the production of bioactive chemical mediators leukotriene C4 (LTC4) and leukotriene B4 (LTB4). Cellular activation leads to translocation of both 5-lipoxygenase (5-LO) and cytosolic phospholipase A2 (cPLA2a) to the nuclear membrane, where 5-LO converts the free arachidonic acid into leukotriene A4 (LTA4). LTA4 is in a substrate for nuclear membrane-associated LTC4 synthase (LTCS) and glutathione as well as cytosolic LTC4 hydrolase (LTA4H). Resulting bioactive leukotrienes are then transported into the extracellular matrix where they can encounter leukotriene receptors on nearby cell plasma membranes. In addition to this, LTA4 can be exported into an adjacent cell for transcellular biosynthesis into these bioactive leukotrienes.
Paper: Lysophospholipid acyltransferases and leukotriene biosynthesis: intersection of the Lands cycle and the arachidonate PI cycle. Robert C. Murphy, et al. J Lipid Res. 2019 Feb;60(2):219-226. PMC6358305, F1
Pathway figure: Schematic biochemical pathway for the production of bioactive chemical mediators leukotriene C4 (LTC4) and leukotriene B4 (LTB4)
